MNXR154903: Biomass maintenance reaction without replication, transcription, and translation precursors

Reaction: 20.6508 ADP (MNXM40333) + 20.6508 phosphate (MNXM9) = BIOMASS + 0.023315 Phosphatidylinositol (homo sapiens) (MNXM1104079) + 0.002914 Phosphatidylglycerol (homo sapiens) (MNXM1107653) + 0.005829 Phosphatidylserine (homo sapiens) (MNXM1108034) + 0.055374 phosphatidylethanolamine (MNXM115) + 0.27519 D-glucose 6-phosphate (MNXM1364111) + 20.7045 ATP (MNXM3) + 0.017486 Sphingomyelin (homo sapiens) (MNXM5930) + 0.020401 cholesterol (MNXM726122) + 0.15446 phosphatidylcholine(1+) (MNXM726687) + 0.011658 Cardiolipin (MNXM731145) + 20.6508 H2O (WATER)
Not balanced or not checked.

The same reaction in each source database:
- BiGG BIOMASS_maintenance_noTrTr (Biomass maintenance reaction without replication, transcription, and translation precursors): 20.6508 ADP C10H12N5O10P2 + 20.6508 H+ + 20.6508 Phosphate = BIOMASS + 20.7045 ATP C10H12N5O13P3 + 0.27519 D-Glucose 6-phosphate + 20.6508 H2O H2O + 0.020401 Chsterol c + 0.011658 Cardiolipin (homo sapiens) + 0.023315 Phosphatidylinositol (homo sapiens) + 0.15446 Phosphatidylcholine (homo sapiens) + 0.055374 Phosphatidylethanolamine (homo sapiens) + 0.002914 Phosphatidylglycerol (homo sapiens) + 0.005829 Phosphatidylserine (homo sapiens) + 0.017486 Sphingomyelin (homo sapiens)
